MNXR162904: reaction in the MetaNetX namespace

Reaction: Beta hydroxy tetradecanoic acid + Rubredoxin oxidized + acyl carrier protein = Tetradecanoyl-ACP + Rubredoxin reduced + O2
Not balanced or not checked.
Compounds:
- Beta hydroxy tetradecanoic acid (MNXM1092604; biggM:bhtetdec)
- Rubredoxin oxidized (MNXM147609; biggM:rdxo)
- acyl carrier protein (named as in the source reaction)
- Tetradecanoyl-ACP (MNXM1094278; biggM:tetacp)
- Rubredoxin reduced (MNXM147610; biggM:rdxr)
- O2 (MNXM735438; chebi:15379), O2, charge 0, SMILES O=O

The same reaction in each source database:
- BiGG TAM3: Acyl carrier protein + Rubredoxin oxidized + Beta hydroxy tetradecanoic acid = O2 O2 + Rubredoxin reduced + Tetradecanoyl-ACP
